Ortholog: two-component system, OmpR family, sensor histidine kinase BraS/BceS
KEGG ortholog K19081
Symbol: braS, bceS
EC: 2.7.13.3

## Pathways
- Two-component system (map02020)

## Functional classification
- KEGG Orthology (KO) > Brite Hierarchies > Protein families: metabolism > Protein kinases
- KEGG Orthology (KO) > Brite Hierarchies > Protein families: signaling and cellular processes > Two-component system
- Enzymes > 2. Transferases > 2.7  Transferring phosphorus-containing groups > 2.7.13  Protein-histidine kinases > 2.7.13.3  histidine kinase
- Protein kinases > Histidine kinases > OmpR family
- Two-component system > OmpR family > BraS-BraR (bacitracin transport)

## Cross-references
- COG: COG0642
- GO: 0000155

## References
- Hiron A et al. Bacitracin and nisin resistance in Staphylococcus aureus: a novel pathway involving the BraS/BraR two-component system (SA2417/SA2418) and both the BraD/BraE and VraD/VraE ABC transporters. Mol Microbiol 81:602-22 (2011) doi:10.1111/j.1365-2958.2011.07735.x
- Kawada-Matsuo M et al. Role of two-component systems in the resistance of Staphylococcus aureus to antibacterial agents. Virulence 2:427-30 (2011) doi:10.4161/viru.2.5.17711
